MNXR184359: protein-N(pi)-phosphohistidine--L-sorbose phosphotransferase

Reaction: L-sorbofuranose 1-phosphate (MNXM149099) [side 1] + Protein-Histidines (MNXM680853) [side 1] = H(+) (MNXM1) [side 1] + L-sorbofuranose (MNXM3293) [side 2] + N(pros)-phospho-L-histidine residue (MNXM726468) [side 1]
Mass and charge balanced. Transport between compartments.
EC numbers: 2.7.1.206 (protein-N(pi)-phosphohistidine--L-sorbose phosphotransferase)

The same reaction in each source database:
- ModelSEED rxn42000: PTSH-PHOSPHORYLATED [inside] + L-sorbofuranose [outside] = Protein-Histidines [inside] + L-sorbofuranse-1-phosphate [inside]
